mechanism of gene regulation by peroxisome proliferators via ppara

Organism: Homo sapiens
Source: BioCarta (as imported by the Pathway Interaction Database) pparapathway

Steps (the source gives no order; links and order are inferred where one step's product is used by another):

1. Complex assembly
Equation: GF R + GF [extracellular region] -> GF/GF R
Where:
  GF/GF R = complex of GF R, GF
Next: step 2, step 3

2.
Equation: PPAR phosphatases -> PPAR phosphatases {active}
Catalysed by: GF/GF R
Where:
  PPAR phosphatases = any of MKP1 (DUSP1)
  PPAR phosphatases {active} = any of MKP1 (DUSP1)
Next: step 4

3.
Equation: PPAR kinases -> PPAR kinases {active}
Catalysed by: GF/GF R
Where:
  PPAR kinases = any of ERK1 (MAPK3), ERK2 (MAPK1), PKA, PKC
  PKA = complex of PKA regulatory type II alpha (PRKAR2A), PKA regulatory type II beta (PRKAR2B), PKA catalytic gamma (PRKACG), PKA regulatory type I alpha (PRKAR1A), PKA catalytic beta (PRKACB), PKA regulatory type I beta (PRKAR1B)
  PKC = any of PKC-alpha (PRKCA), PKC-beta (PRKCB)
  PPAR kinases {active} = any of ERK1 (MAPK3), ERK2 (MAPK1), PKA, PKC
Next: step 4

4. Complex assembly
Equation: PPAR ligands + PPAR-alpha/PPAR chaperone -> PPAR chaperone + PPAR-alpha/PPAR ligands [cytoplasm]
Catalysed by: PPAR kinases {active}
Negative regulators: PPAR phosphatases {active}
Where:
  PPAR ligands = any of Ciprofibrate, bezafibrate, LY171883, fatty acid, Methylclofenapate, Fomesaten, Clobuzarit, tricor (tn), clofibric acid, monoethylhexylphthalate, nafenopin, WY14643
  PPAR-alpha/PPAR chaperone = complex of PPAR chaperone, PPAR-alpha (PPARA)
  PPAR chaperone = any of dutp pyrophosphatase, HSP90 (HSP90AA1), RB (RB1), L11 (MRPL11), HSP70 (HSPA1A)
  PPAR-alpha/PPAR ligands = complex of PPAR ligands, PPAR-alpha (PPARA)
Next: step 6

5. Complex assembly
Equation: PPAR ligands + PPAR-alpha/PPAR chaperone -> PPAR chaperone + PPAR-alpha/PPAR ligands [cytoplasm]
Next: step 6

6. Transport
Equation: PPAR-alpha/PPAR ligands [cytoplasm] -> PPAR-alpha/PPAR ligands [nucleus]
Next: step 9

7. Complex assembly
Equation: PPAR ligands + PPAR-alpha (PPARA) -> PPAR-alpha/PPAR ligands
Compartment: nucleus
Next: step 9

8. Complex assembly
Equation: PPAR ligands + PPAR-alpha/Co-Repressors -> Co-Repressors + PPAR-alpha/PPAR ligands
Compartment: nucleus
Where:
  PPAR-alpha/Co-Repressors = complex of Co-Repressors, PPAR-alpha (PPARA)
  Co-Repressors = any of NCOR2/SMRT, NCoR (NCOR1)
Next: step 9

9. Complex assembly
Equation: RXR (RXRA) + PPAR-alpha/PPAR ligands -> PPAR-alpha/PPAR ligands/RXR
Compartment: nucleus
Where:
  PPAR-alpha/PPAR ligands/RXR = complex of RXR (RXRA), PPAR ligands, PPAR-alpha (PPARA)
Next: step 10

10. Complex assembly
Equation: Co-Activators + PPAR-alpha/PPAR ligands/RXR -> PPAR-alpha/PPAR ligands/RXR/Co-Activators
Compartment: nucleus
Where:
  Co-Activators = any of P35srj (CITED2), SRC-1 (NCOA1), PGC-1 (PPARGC1A), histone acetyltransferase (CREBBP), RIP140 (NRIP1), p300 (EP300), PBP (MED1), SRA (SRA1)
  PPAR-alpha/PPAR ligands/RXR/Co-Activators = complex of RXR (RXRA), PPAR ligands, Co-Activators, PPAR-alpha (PPARA)
Next: step 14

11. Complex assembly
Equation: Nuclear receptors + PPAR-alpha (PPARA) -> PPAR-alpha/Nuclear receptors
Compartment: nucleus
Where:
  Nuclear receptors = any of SHP (NR0B2), COUP (NR2F1), LXR, RXR (RXRA), TR (FRA8B), HNF
  LXR = any of LXR-a (NR1H3), LXR-b (NR1H2)
  PPAR-alpha/Nuclear receptors = complex of Nuclear receptors, PPAR-alpha (PPARA)
Next: step 13

12. Complex assembly
Equation: PPAR-alpha (PPARA) + Transcription factors -> PPAR-alpha/Transcription factors
Compartment: nucleus
Where:
  Transcription factors = any of c-JUN, RELA, SP1, STAT5
  STAT5 = any of Stat5a, Stat5b
  PPAR-alpha/Transcription factors = complex of Transcription factors, PPAR-alpha (PPARA)
Next: step 13, step 14

13. Gene expression
Product: Non-PPRE-Regulated proteins
Positive regulators: PPAR-alpha/Nuclear receptors [nucleus]
Negative regulators: PPAR-alpha/Transcription factors [nucleus]
Where:
  Non-PPRE-Regulated proteins = any of NOSII (NOS2), TNF-alpha, c-MYC, COX2, FAT (FAT1), I-kappa-B-alpha (NFKBIA)

14. Gene expression
Product: PPRE-Regulated proteins
Positive regulators: PPAR-alpha/PPAR ligands/RXR/Co-Activators [nucleus]
Negative regulators: PPAR-alpha/Transcription factors [nucleus]
Where:
  PPRE-Regulated proteins = any of diacylglycerol lipase (LPL), APOA1, hydroxysteroid (17-beta) dehydrogenase 4 (HSD17B4), carnitine palmitoyltransferase-a (CPT1A), APOAII (APOA2), MES (ME1), acyl-coa oxidase (ACOX1), LXR-a (NR1H3), FABPL (FABP1), 3-hydroxyisobutyryl-coa dehydrogenase (EHHADH)

Members (53): ACOX1, APOA1, APOA2, CITED2, COX2, CPT1A, CREBBP, DUSP1, DUT, EHHADH, EP300, FABP1, FAT1, FRA8B, HSD17B4, HSP90AA1, HSPA1A, JUN, LPL, MAPK1, MAPK3, ME1, MED1, MRPL11, MYC, NCOA1, NCOR1, NCOR2, NFKBIA, NOS2, NR0B2, NR1H2, NR1H3, NR2F1, NRIP1, PPARA, PPARGC1A, PRKACB, PRKACG, PRKAR1A, PRKAR1B, PRKAR2A, PRKAR2B, PRKCA, PRKCB, RB1, RELA, RXRA, SP1, SRA1, STAT5A, STAT5B, TNF